BTBD7 (Homo sapiens): relations recorded in Comparative Toxicogenomics Database
Pathway Commons computed the links between genes from records about chemicals. Many just mean that two genes share a chemical or a treatment in the cited papers.

BTBD7 has its expression controlled by IFI27 [PMID 29981360]; INS [PMID 28628672].
BTBD7 is affected by 17beta-estradiol [PMID 19167446]; 2-methylcholine [PMID 21179406]; 3-isobutyl-1-methyl-7H-xanthine [PMID 28628672]; 4,4'-sulfonyldiphenol [PMID 28628672]; Arsenic [PMID 25304211]; CGP 52608 [PMID 28238834]; FR900359 [PMID 37730182]; N(alpha)-methyl-L-tryptophan [PMID 31054353]; acrolein [PMID 32699268]; aflatoxin B1 [PMID 27153756]; alpha-pinene [PMID 32699268]; avobenzone [PMID 29981360]; benzo[a]pyrene [PMID 27901495]; benzo[a]pyrene diol epoxide I [PMID 19150397, 26238291]; butanal [PMID 26079696]; copper(II) sulfate [PMID 19549813]; coumestrol [PMID 19167446]; dexamethasone [PMID 28628672]; disodium selenite [PMID 18175754]; ethyl methanesulfonate [PMID 23649840]; formaldehyde [PMID 20655997]; indometacin [PMID 28628672]; niclosamide [PMID 36318118]; ozone [PMID 32699268]; paracetamol [PMID 21420995].
BTBD7 is affected by pentanal [PMID 26079696]; silicon dioxide [PMID 25351596, 25895662]; valproic acid [PMID 27188386, 29154799]; volatile organic compound [PMID 32699268].
BTBD7 is in a complex with RORA.